Organism: Homo sapiens
Source: LOCATE, location

Members (32):
ABCC6, AJAP1, AQP3, AQP4, ASGR1, ASGR2, ATP5F1B, CD44, CD58, CDH1, CDH2, CDH5, CHRM3, EGFR, HEPH, HTR1A, IL6R, KATNAL2, KCNJ15, KCNJ4, M6PR, MAP4K2, MOG, PDXDC1, SLC10A1, SLC12A2, SLC14A2, SLC22A2, SLC38A4, SLC4A4, SLC7A10, SLCO1B1

Category: basolateral plasma membrane